Reaction: UDP + quercetin 3-O-beta-D-glucosyl-(1->2)-beta-D-glucoside + 2 H(+) = UDP-alpha-D-glucose + quercetin 3-O-beta-D-glucofuranoside
Mass and charge balanced.
Compounds:
- UDP (MNXM1102128; chebi:58223), C9H11N2O12P2, charge -3, SMILES O=C1C=CN([C@@H]2O[C@H](COP(=O)([O-])OP(=O)([O-])[O-])[C@@H](O)[C@H]2O)C(=O)N1
- quercetin 3-O-beta-D-glucosyl-(1->2)-beta-D-glucoside (MNXM165097; chebi:144438), C27H29O17, charge -1, SMILES O=C1C(O[C@@H]2O[C@H](CO)[C@@H](O)[C@H](O)[C@H]2O[C@@H]2O[C@H](CO)[C@@H](O)[C@H](O)[C@H]2O)=C(C2=CC(O)=C(O)C=C2)OC2=C1C(O)=CC([O-])=C2
- H(+) (MNXM1; mnx:PROTON), H, charge 1, SMILES [H+]
- UDP-alpha-D-glucose (MNXM1364019; chebi:58885), C15H22N2O17P2, charge -2, SMILES O=C1C=CN([C@@H]2O[C@H](COP(=O)([O-])OP(=O)([O-])O[C@H]3O[C@H](CO)[C@@H](O)[C@H](O)[C@H]3O)[C@@H](O)[C@H]2O)C(=O)N1
- quercetin 3-O-beta-D-glucofuranoside (MNXM731495; chebi:28299), C21H20O12, charge 0, SMILES O=C1C(O[C@@H]2O[C@H]([C@H](O)CO)[C@H](O)[C@H]2O)=C(C2=CC(O)=C(O)C=C2)OC2=C1C(O)=CC(O)=C2

The same reaction in each source database:
- ModelSEED: UDP-glucose + Isotrifoliin = UDP + QUOSP

Names: UDP-glucose:flavonol-3-O-glucoside 2''-O-beta-D-glucosyltransferase; R06812; flavonol-3-O-glucoside glucosyltransferase
EC numbers: 2.4.1.239 (flavonol-3-O-glucoside glucosyltransferase)
Source identifiers: ModelSEED rxn04627
MetaNetX MNXR152443
